A lipid-related gene of Macaca mulatta (LIPID MAPS Proteome Database).

KEGG pathways: Ether lipid metabolism; Metabolic pathways
GO function: hydrolase activity (IEA)
GO process: positive regulation of macroautophagy (IEA); spermatogenesis (IEA)
GO component: cytoplasm (IEA); extracellular vesicular exosome (IEA); nucleolus (IEA); plasma membrane (IEA)
Domains: SGNH_hydro-type_esterase_dom

This is PAFAH1B2, platelet-activating factor acetylhydrolase 1b, catalytic subunit 2 (30kDa) (Macaca mulatta).